Causal activity model. Organism: Danio rerio.

1. DNA-binding transcription factor activity, enabled by nanog [direct assay: PMID 28760717]
2. sequence-specific DNA binding, enabled by nanog [direct assay: PMID 28760717]

Gene products: nanog

Model: transcription factor activity enabled by nanog (D.rerio)